terpinenol-4
organism not stated, Comparative Toxicogenomics Database, MeSH C034019

Terpinenol-4 results in decreased activity of protein:
- MAOA (PMID 29844252)
